MNXR153244: Cobalt precorrin 7 methyltransferase decarboxylase

Reaction: S-adenosyl-L-homocysteine (MNXM1102167) + CO2 (MNXM13) + Cobalt-precorrin-8x (MNXM728586) = S-adenosyl-L-methionine (MNXM1363767) + Co-precorrin-7 (MNXM47444)
Not balanced or not checked.
Compounds:
- S-adenosyl-L-homocysteine (MNXM1102167; chebi:57856), C14H20N6O5S, charge 0, SMILES NC1=NC=NC2=C1N=CN2[C@@H]1O[C@H](CSCC[C@H]([NH3+])C(=O)[O-])[C@@H](O)[C@H]1O
- CO2 (MNXM13; chebi:16526), CO2, charge 0, SMILES O=C=O
- Cobalt-precorrin-8x (MNXM728586; biggM:codscl8x)
- S-adenosyl-L-methionine (MNXM1363767; chebi:59789), C15H23N6O5S, charge 1, SMILES C[S+](CC[C@H]([NH3+])C(=O)[O-])C[C@H]1O[C@@H](N2C=NC3=C2N=CN=C3N)[C@H](O)[C@@H]1O
- Co-precorrin-7 (MNXM47444; chebi:70791), C44H50CoN4O14, charge -6, SMILES CC1=C(CCC(=O)[O-])C2=[N+]3[C@@]1(C)CC1=C(CCC(=O)[O-])[C@](C)(CC(=O)[O-])C4=[N+]1[Co-2]31N3C(=C4)[C@@H](CCC(=O)[O-])[C@](C)(CC(=O)[O-])[C@]3(C)[C@H]3[C@H](CC(=O)[O-])[C@@](C)(CCC(=O)[O-])C(=[N+]31)C2C

The same reaction in each source database:
- BiGG CODSCL7MTDC (Cobalt precorrin 7 methyltransferase decarboxylase): S-Adenosyl-L-homocysteine + CO2 CO2 + Cobalt-precorrin-8x = S-Adenosyl-L-methionine + Cobalt-precorrin-7
